Organism: Homo sapiens
Source: DisGeNet, disease

Members (7):
1. ALDH5A1, GLRA1, GNAL, KMT2B, PRKRA, THAP1, TOR1A

Category: Writer's Cramp